Murein Recycling in Escherichia coli ATCC 8739
Subsystem of iEcolC_1368, a genome-scale metabolic model of Escherichia coli ATCC 8739. It holds 38 reactions and 29 genes.

reaction | equation | compartment | EC | gene rule | PMID
ALAALAD: D-alanine-D-alanine dipeptidase | D-Alanyl-D-alanine + H2O -> 2 D-Alanine | cytosol | 3.4.13.22 | EcolC_2169 | -
MLDEP1pp: Murein L,D-endopeptidase (murein3px3p) (periplasm) | H2O + Two disacharide linked murein units, tripeptide crosslinked tripeptide (A2pm->A2pm) (middle of chain) -> Two linked disacharide tripeptide murein units (uncrosslinked, middle of chain) | periplasm | - | - | -
MLTGY3pp: Murein lytic transglycosylase (murein3p3p) (periplasm) | Two linked disacharide tripeptide murein units (uncrosslinked, middle of chain) -> 2 N-Acetyl-D-glucosamine(anhydrous)N-Acetylmuramyl-tripeptide | periplasm | - | EcolC_2432 or EcolC_0751 or EcolC_1119 or EcolC_3664 or EcolC_0899 or EcolC_1011 | -
AGM3PApp: N-Acetyl-D-glucosamine(anhydrous)N-Acetylmuramyl-tripeptide amidase (periplasm) | N-Acetyl-D-glucosamine(anhydrous)N-Acetylmuramyl-tripeptide + H2O -> L-alanine-D-glutamate-meso-2,6-diaminoheptanedioate + N-Acetyl-D-glucosamine(anhydrous)N-Acetylmuramic acid | periplasm | - | EcolC_1244 or EcolC_0898 or EcolC_3844 | -
3PEPTabcpp: Tripeptide (LalaDgluMdap) transport via ABC system (periplasm) | L-alanine-D-glutamate-meso-2,6-diaminoheptanedioate [periplasm] + ATP [cytosol] + H2O [cytosol] -> L-alanine-D-glutamate-meso-2,6-diaminoheptanedioate [cytosol] + ADP [cytosol] + H+ [cytosol] + Phosphate [cytosol] | several | - | EcolC_2295 and EcolC_2384 and EcolC_2383 and EcolC_2382 and EcolC_2381 | -
LADGMDH: L-alanyl-gamma-D-glutamyl-meso-diaminopimelate hydrolase | L-alanine-D-glutamate-meso-2,6-diaminoheptanedioate + H2O -> Meso-2,6-Diaminoheptanedioate + L-alanine-D-glutamate | cytosol | - | EcolC_2299 | -
ALAGLUE: L-alanyl-gamma-glutamate epimerase | L-alanine-D-glutamate <-> L-alanine-L-glutamate | cytosol | 5.1.1.20 | EcolC_2300 | -
LALGP: L-alanyl-gamma-L-glutamate peptidase | L-alanine-L-glutamate + H2O -> L-Alanine + L-Glutamate | cytosol | 3.4.13.18 | EcolC_3344 | -
UM3PL: UDP-N-acetylmuramate:L-alanyl-gamma-D-glutamyl-meso-diaminopimelate ligase | L-alanine-D-glutamate-meso-2,6-diaminoheptanedioate + ATP + UDP-N-acetylmuramate -> ADP + H+ + Phosphate + UDP-N-acetylmuramoyl-L-alanyl-D-gamma-glutamyl-meso-2,6-diaminopimelate | cytosol | - | EcolC_3778 | -
AGMt2pp: GlcNAc-anhMurNAc transport in via proton symport (periplasm) | N-Acetyl-D-glucosamine(anhydrous)N-Acetylmuramic acid [periplasm] + H+ [periplasm] -> N-Acetyl-D-glucosamine(anhydrous)N-Acetylmuramic acid [cytosol] + H+ [cytosol] | several | - | EcolC_3200 | -
AGMH: N-Acetyl-D-glucosamine(anhydrous)N-Acetylmuramyl beta -1,4-N-acetylglucosaminidase | N-Acetyl-D-glucosamine(anhydrous)N-Acetylmuramic acid + H2O -> N-Acetyl-D-glucosamine + 1,6-anhydrous-N-Acetylmuramate | cytosol | - | EcolC_2494 | -
ACGAMK: N-acetylglucosamine kinase | N-Acetyl-D-glucosamine + ATP -> N-Acetyl-D-glucosamine 6-phosphate + ADP + H+ | cytosol | 2.7.1.59 | EcolC_2482 | -
ANHMK: 1,6-anhydrous-N-Acetylmuramate kinase | 1,6-anhydrous-N-Acetylmuramate + ATP + H2O -> N-acetylmuramate 6-phosphate + ADP + H+ | cytosol | - | EcolC_1989 | -
AGM3Pt2pp: GlcNAc-anhMurNAc tripeptide transport in via proton symport (periplasm) | N-Acetyl-D-glucosamine(anhydrous)N-Acetylmuramyl-tripeptide [periplasm] + H+ [periplasm] -> N-Acetyl-D-glucosamine(anhydrous)N-Acetylmuramyl-tripeptide [cytosol] + H+ [cytosol] | several | - | EcolC_3200 | -
AGM3PA: N-Acetyl-D-glucosamine(anhydrous)N-Acetylmuramyl-tripeptide amidase | N-Acetyl-D-glucosamine(anhydrous)N-Acetylmuramyl-tripeptide + H2O -> L-alanine-D-glutamate-meso-2,6-diaminoheptanedioate + N-Acetyl-D-glucosamine(anhydrous)N-Acetylmuramic acid | cytosol | - | EcolC_3549 | -
AGM3PH: N-Acetyl-D-glucosamine(anhydrous)N-Acetylmuramyl-tripeptide beta -1,4-N-acetylglucosaminidase | N-Acetyl-D-glucosamine(anhydrous)N-Acetylmuramyl-tripeptide + H2O -> N-Acetyl-D-glucosamine + 1,6-anhydrous-N-Acetylmuramyl-tripeptide | cytosol | - | EcolC_2494 | -
AM3PA: Anhydrous-N-Acetylmuramyl-tripeptide amidase | 1,6-anhydrous-N-Acetylmuramyl-tripeptide + H2O -> L-alanine-D-glutamate-meso-2,6-diaminoheptanedioate + 1,6-anhydrous-N-Acetylmuramate | cytosol | - | EcolC_3549 | -
MLDEP2pp: Murein L,D-endopeptidase (murein5px3p) (periplasm) | H2O + Two disacharide linked murein units, pentapeptide corsslinked tripeptide (A2pm->A2pm) (middle of chain) -> Two linked disacharide pentapeptide and tripeptide murein units (uncrosslinked, middle of chain) | periplasm | - | - | -
MDDEP2pp: Murein D,D-endopeptidase (murein3px4p) (periplasm) | H2O + Two disacharide linked murein units, tripeptide crosslinked tetrapeptide (A2pm->D-ala) (middle of chain) -> Two linked disacharide tetrapeptide and tripeptide murein units (uncrosslinked, middle of chain) | periplasm | - | EcolC_0518 or EcolC_1324 or EcolC_1513 | -
MLTGY2pp: Murein lytic transglycosylase (murein4p3p) (periplasm) | Two linked disacharide tetrapeptide and tripeptide murein units (uncrosslinked, middle of chain) -> N-Acetyl-D-glucosamine(anhydrous)N-Acetylmuramyl-tripeptide + N-Acetyl-D-glucosamine(anhydrous)N-Acetylmuramyl-tetrapeptide | periplasm | - | EcolC_2432 or EcolC_1119 or EcolC_0751 or EcolC_3664 or EcolC_0899 or EcolC_1011 | -
AGM4PApp: N-Acetyl-D-glucosamine(anhydrous)N-Acetylmuramyl-tetrapeptide amidase (periplasm) | N-Acetyl-D-glucosamine(anhydrous)N-Acetylmuramyl-tetrapeptide + H2O -> L-alanine-D-glutamate-meso-2,6-diaminoheptanedioate-D-alanine + N-Acetyl-D-glucosamine(anhydrous)N-Acetylmuramic acid | periplasm | - | EcolC_1244 or EcolC_0898 or EcolC_3844 | -
4PCPpp: Tetrapeptide L,D-carboxypeptidase (periplasm) | L-alanine-D-glutamate-meso-2,6-diaminoheptanedioate-D-alanine + H2O -> L-alanine-D-glutamate-meso-2,6-diaminoheptanedioate + D-Alanine | periplasm | - | - | -
4PEPTabcpp: Tetrapeptide (LalaDgluMdapDala) transport via ABC system (periplasm) | L-alanine-D-glutamate-meso-2,6-diaminoheptanedioate-D-alanine [periplasm] + ATP [cytosol] + H2O [cytosol] -> L-alanine-D-glutamate-meso-2,6-diaminoheptanedioate-D-alanine [cytosol] + ADP [cytosol] + H+ [cytosol] + Phosphate [cytosol] | several | - | EcolC_2385 and EcolC_2384 and EcolC_2383 and EcolC_2382 and EcolC_2381 | -
4PCP: Tetrapeptide L,D-carboxypeptidase | L-alanine-D-glutamate-meso-2,6-diaminoheptanedioate-D-alanine + H2O -> L-alanine-D-glutamate-meso-2,6-diaminoheptanedioate + D-Alanine | cytosol | - | EcolC_2433 | -
UM4PL: UDP-N-acetylmuramate:L-alanyl-gamma-D-glutamyl-meso-diaminopimelate-D-alanine ligase | L-alanine-D-glutamate-meso-2,6-diaminoheptanedioate-D-alanine + ATP + UDP-N-acetylmuramate -> ADP + H+ + Phosphate + UDP-N-acetylmuramoyl-L-alanyl-D-gamma-glutamyl-meso-2,6-diaminopimelate-D-alanine | cytosol | - | EcolC_3778 | -
UM4PCP: UDP-N-acetylmuramoyl-L-alanyl-D-gamma-glutamyl-meso-2,6-diaminopimelate-D-alanine L,D-carboxypeptidase | H2O + UDP-N-acetylmuramoyl-L-alanyl-D-gamma-glutamyl-meso-2,6-diaminopimelate-D-alanine -> D-Alanine + UDP-N-acetylmuramoyl-L-alanyl-D-gamma-glutamyl-meso-2,6-diaminopimelate | cytosol | - | EcolC_2433 | -
AGM4PCPpp: N-Acetyl-D-glucosamine(anhydrous)N-Acetylmuramyl-tetrapeptide L,D-carboxypeptidase (periplasmic) | N-Acetyl-D-glucosamine(anhydrous)N-Acetylmuramyl-tetrapeptide + H2O -> D-Alanine + N-Acetyl-D-glucosamine(anhydrous)N-Acetylmuramyl-tripeptide | periplasm | - | - | -
AGM4Pt2pp: GlcNAc-anhMurNAc tetrapeptide transport in via proton symport (periplasm) | N-Acetyl-D-glucosamine(anhydrous)N-Acetylmuramyl-tetrapeptide [periplasm] + H+ [periplasm] -> N-Acetyl-D-glucosamine(anhydrous)N-Acetylmuramyl-tetrapeptide [cytosol] + H+ [cytosol] | several | - | EcolC_3200 | -
AGM4PA: N-Acetyl-D-glucosamine(anhydrous)N-Acetylmuramyl-tetrapeptide amidase | N-Acetyl-D-glucosamine(anhydrous)N-Acetylmuramyl-tetrapeptide + H2O -> L-alanine-D-glutamate-meso-2,6-diaminoheptanedioate-D-alanine + N-Acetyl-D-glucosamine(anhydrous)N-Acetylmuramic acid | cytosol | - | EcolC_3549 | -
AGM4PCP: N-Acetyl-D-glucosamine(anhydrous)N-Acetylmuramyl-tetrapeptide L,D-carboxypeptidase | N-Acetyl-D-glucosamine(anhydrous)N-Acetylmuramyl-tetrapeptide + H2O -> D-Alanine + N-Acetyl-D-glucosamine(anhydrous)N-Acetylmuramyl-tripeptide | cytosol | - | EcolC_2433 | -
AGM4PH: N-Acetyl-D-glucosamine(anhydrous)N-Acetylmuramyl-tetrapeptide beta -1,4-N-acetylglucosaminidase | N-Acetyl-D-glucosamine(anhydrous)N-Acetylmuramyl-tetrapeptide + H2O -> N-Acetyl-D-glucosamine + 1,6-anhydrous-N-Acetylmuramyl-tetrapeptide | cytosol | - | EcolC_2494 | -
AM4PA: Anhydrous-N-Acetylmuramyl-tetrapeptide amidase | 1,6-anhydrous-N-Acetylmuramyl-tetrapeptide + H2O -> L-alanine-D-glutamate-meso-2,6-diaminoheptanedioate-D-alanine + 1,6-anhydrous-N-Acetylmuramate | cytosol | - | EcolC_3549 | -
AM4PCP: Anhydrous-N-Acetylmuramyl-tetrapeptide L,D-carboxypeptidase | 1,6-anhydrous-N-Acetylmuramyl-tetrapeptide + H2O -> D-Alanine + 1,6-anhydrous-N-Acetylmuramyl-tripeptide | cytosol | - | EcolC_2433 | -
MDDEP3pp: Murein D,D-endopeptidase (murein5px4p) (periplasm) | H2O + Two disacharide linked murein units, pentapeptide crosslinked tetrapeptide (A2pm->D-ala) (middle of chain) -> Two linked disacharide pentapeptide and tetrapeptide murein units (uncrosslinked, middle of chain) | periplasm | - | EcolC_0518 or EcolC_1324 or EcolC_1513 | -
MDDEP4pp: Murein D,D-endopeptidase (murein4px4px4p) (periplasm) | H2O + Three disacharide linked murein units (tetrapeptide crosslinked tetrapeptide (A2pm->D-ala) & tetrapeptide corsslinked tetrapeptide (A2pm->D-ala)) (middle of chain) -> Three disacharide linked murein units (tetrapeptide crosslinked tetrapeptide (A2pm->D-ala), one uncrosslinked tetrapaptide) (middle of chain) | periplasm | - | EcolC_0518 or EcolC_1324 or EcolC_1513 | -
MLTGY4pp: Murein lytic transglycosylase (murein4px4p4p) (periplasm) | Three disacharide linked murein units (tetrapeptide crosslinked tetrapeptide (A2pm->D-ala), one uncrosslinked tetrapaptide) (middle of chain) -> N-Acetyl-D-glucosamine(anhydrous)N-Acetylmuramyl-tetrapeptide + Two disacharide linked murein units, tetrapeptide corsslinked tetrapeptide (A2pm->D-ala) (middle of chain) | periplasm | - | EcolC_1011 or EcolC_2432 or EcolC_0751 or EcolC_1119 or EcolC_3664 or EcolC_0899 | -
MDDEP1pp: Murein D,D-endopeptidase (murein4px4p) (periplasm) | H2O + Two disacharide linked murein units, tetrapeptide corsslinked tetrapeptide (A2pm->D-ala) (middle of chain) -> Two linked disacharide tetrapeptide murein units (uncrosslinked, middle of chain) | periplasm | - | EcolC_0518 or EcolC_1324 or EcolC_1513 | -
MLTGY1pp: Murein lytic transglycosylase (murein4p4p) (periplasm) | Two linked disacharide tetrapeptide murein units (uncrosslinked, middle of chain) -> 2 N-Acetyl-D-glucosamine(anhydrous)N-Acetylmuramyl-tetrapeptide | periplasm | - | EcolC_1119 or EcolC_0751 or EcolC_3664 or EcolC_0899 or EcolC_1011 or EcolC_2432 | -

Genes: EcolC_2295, EcolC_2384, EcolC_2383, EcolC_2382, EcolC_2381, EcolC_2433, EcolC_2385, EcolC_3549, EcolC_1244, EcolC_0898, EcolC_3844, EcolC_2494, EcolC_3200, EcolC_2169, EcolC_2300, EcolC_1989, EcolC_2482, EcolC_0518, EcolC_1324, EcolC_1513, EcolC_1119, EcolC_0751, EcolC_3664, EcolC_0899, EcolC_1011, EcolC_2432, EcolC_2299, EcolC_3344, EcolC_3778